Relations of Homo sapiens HSPA14 in Comparative Toxicogenomics Database, through Pathway Commons
Pathway Commons computed the links between genes from records about chemicals. Many just mean that two genes share a chemical or a treatment in the cited papers.

HSPA14 has its state changed by AQP7 [PMID 11972053, 32406909]; AQP9 [PMID 11972053, 19341753, 32406909]; AS3MT [PMID 28537708, 32406909]; CTSL [PMID 23968587, 32406909]; GSTO1 [PMID 16930657, 32406909]; PNP [PMID 12928150, 19248796, 32406909]; SLCO1B1 [PMID 16479312, 32406909].
HSPA14 is affected by (-)-demecolcine [PMID 23649840]; CGP 52608 [PMID 28238834]; FR900359 [PMID 37730182]; Lactic Acid [PMID 30851411]; Resveratrol [PMID 23557933]; Vincristine [PMID 23649840]; acrylamide [PMID 32763439]; all-trans-retinoic acid [PMID 33167477]; arecoline [PMID 17682004]; aristolochic acid A [PMID 33212167]; arsenite(3-) [PMID 32406909]; atrazine [PMID 22378314]; cadmium sulfate [PMID 12064557]; cisplatin [PMID 21858171]; copper(II) sulfate [PMID 19549813]; cyclosporin A [PMID 27989131]; ethyl methanesulfonate [PMID 23649840]; folic acid [PMID 21867686]; formaldehyde [PMID 23416264]; hydrogen peroxide [PMID 20044591]; ivermectin [PMID 32959892]; methyl methanesulfonate [PMID 23649840]; piroxicam [PMID 21858171]; quercetin [PMID 21632981]; sodium arsenite [PMID 28595984, 30528433, 34032870].
HSPA14 is affected by sunitinib [PMID 31533062]; valproic acid [PMID 23179753, 29154799].
HSPA14 is in a complex with G3BP1; RORA.